# THRA (thyroid hormone receptor alpha)

Organism: Homo sapiens
Source: PhosphoSitePlus regulatory sites

Modified sites with a known effect (2):
- K283 sumoylation: LSGEMAVkREQLKNG | domain Hormone_recep | process: cell growth, induced; cell differentiation, induced; transcription, induced; signaling pathway regulation | note: induces Wnt/?-catenin signaling pathway | PMID 25572392
- K288 sumoylation: AVKREQLkNGGLGVV | domain Hormone_recep | process: cell growth, induced; cell differentiation, induced; transcription, induced; signaling pathway regulation | note: induces Wnt/?-catenin signaling pathway | PMID 25572392

Protein type: DNA-binding; Nuclear receptor; Transcription factor
UniProt: P10827-2
